Egtazic Acid
Chlorocebus, Comparative Toxicogenomics Database, MeSH D004533

Effects on cell and tissue processes:
- Egtazic Acid results in decreased cell-cell adhesion, in Vero Cells (PMID 25332845)
- [Egtazic Acid results in decreased protein poly-ADP-ribosylation] which results in decreased cell-cell adhesion, in Vero Cells, Adherens Junctions (PMID 25332845)
- Egtazic Acid results in decreased protein poly-ADP-ribosylation, in Vero Cells, Adherens Junctions (PMID 25332845)
